Simplified diagram of PI3K/Akt pathway and SST effects through PTP SHP-1
Somatostatin receptor biology in neuroendocrine and pituitary tumours: part 1 – molecular pathways. Mehtap Cakir, et al. J Cell Mol Med. 2010 Nov;14(11):2570-2584. PMC4373477, Fig 2

A simplified diagram of PI3K/Akt pathway and SST effects through PTP SHP-1. Arrowheads show activation, bold lines with rounded heads show inhibition of the corresponding protein. Note direct inhibition of growth factor receptor and p85 regulatory subunit of PI3K, and indirect inhibition of Akt pathway by SHP-1 shown in dotted lines. As a result, SHP-1 cause up-regulation of p21cip1/waf1 and p27kip1 and the tumour suppressor gene Zac1 and activation of caspase 8 and pro-apoptotic protein Bax. For simplicity, the SSTR subtype-specific effects has not been shown separately. Abbreviations: BAD, BCL2-antagonist of death; CcnD1, cyclin D1; CcnE, cyclin E; ERK, extracellular signal-regulated protein kinases; HDM2, human homolog of murine double minute ubiquitin ligase; GSK-3, glycogen synthase kinase-3; IKK, IκB kinase; mTOR, mammalian target of Rapamycin; NF-κB, nuclear factor-κB; p21, cyclin dependent kinase inhibitor p21Cip1/WAF1; p27, cyclin dependent kinase inhibitor p27Kip1; PDK1, phosphoinositide-dependent kinase 1; RTK, receptor tyrosine kinase; SHP-1, SH-2 domain containing cytosolic tyrosine phosphatase 1; SST, somatostatin; SSTR, somatostatin receptor.

Automatic matches of the figure's words to Homo sapiens gene names (unchecked): SST, PDK1, TSC2, TSC1, BAD, CCND1, BAX
